Organism: Homo sapiens

Subunits:
Calcium and integrin-binding protein 1 (CIB1, UniProt Q99828). Calcium-binding protein that plays a role in the regulation of numerous cellular processes, such as cell differentiation, cell division, cell proliferation, cell migration, thrombosis, angiogenesis, cardiac hypertrophy and apoptosis. Involved in bone marrow megakaryocyte differentiation by negatively regulating thrombopoietin-mediated signaling pathway. Participates in the endomitotic cell cycle of megakaryocyte, a form of mitosis in which both karyokinesis and cytokinesis are interrupted. Plays a role in integrin signaling by negatively regulating alpha-IIb/beta3 activation in thrombin-stimulated megakaryocytes preventing platelet aggregation. Up-regulates PTK2/FAK1 activity, and is also needed for the recruitment of PTK2/FAK1 to focal adhesions; it thus appears to play an important role in focal adhesion formation. Positively regulates cell migration on fibronectin in a CDC42-dependent manner, the effect being negatively regulated by PAK1. Functions as a negative regulator of stress activated MAP kinase (MAPK) signaling pathways. Down-regulates inositol 1,4,5-trisphosphate receptor-dependent calcium signaling. Involved in sphingosine kinase SPHK1 translocation to the plasma membrane in a N-myristoylation-dependent manner preventing TNF-alpha-induced apoptosis. Regulates serine/threonine-protein kinase PLK3 activity for proper completion of cell division progression. Plays a role in microtubule (MT) dynamics during neuronal development; disrupts the MT depolymerization activity of STMN2 attenuating NGF-induced neurite outgrowth and the MT reorganization at the edge of lamellipodia. Promotes cardiomyocyte hypertrophy via activation of the calcineurin/NFAT signaling pathway. Stimulates calcineurin PPP3R1 activity by mediating its anchoring to the sarcolemma. In ischemia-induced (pathological or adaptive) angiogenesis, stimulates endothelial cell proliferation, migration and microvessel formation by activating the PAK1 and ERK1/ERK2 signaling pathway. Promotes also cancer cell survival and proliferation. May regulate cell cycle and differentiation of spermatogenic germ cells, and/or differentiation of supporting Sertoli cells.
Integrin alpha-IIb (ITGA2B, UniProt P08514). Integrin alpha-IIb/beta-3 is a receptor for fibronectin, fibrinogen, plasminogen, prothrombin, thrombospondin and vitronectin. It recognizes the sequence R-G-D in a wide array of ligands. It recognizes the sequence H-H-L-G-G-G-A-K-Q-A-G-D-V in fibrinogen gamma chain. Following activation integrin alpha- IIb/beta-3 brings about platelet/platelet interaction through binding of soluble fibrinogen. This step leads to rapid platelet aggregation which physically plugs ruptured endothelial cell surface
Integrin beta-3 (ITGB3, UniProt P05106)

Enzyme or complex: ITGA2B-ITGB3-CIB1 complex